One subsystem of yeast-GEM, a genome-scale metabolic model of Saccharomyces cerevisiae S288C, version 9.1.1: 5 reactions and 1 gene.

1. lignoceric acid transport, ER membrane-ER
   lignoceric acid [endoplasmic reticulum membrane] ⇌ lignoceric acid [endoplasmic reticulum]

2. cerotic acid transport, ER membrane-ER
   cerotic acid [endoplasmic reticulum membrane] ⇌ cerotic acid [endoplasmic reticulum]

3. ergosterol transport, ER-ER membrane
   ergosterol [endoplasmic reticulum] ⇌ ergosterol [endoplasmic reticulum membrane]

4. phosphate transport, ER-ER membrane
   phosphate [endoplasmic reticulum] → phosphate [endoplasmic reticulum membrane]

5. Probable ATP-dependent permease
   cholesterol [endoplasmic reticulum] ⇌ cholesterol [endoplasmic reticulum membrane]
   Genes: ADP1
   Note: added after new annotation (PR #142)

Subsystem: Transport [erm, er]